Pathway figure: Leptin dysfunction and Alzheimer’s disease: evidence from cellular, animal, and human studies
Paper: Leptin dysfunction and Alzheimer’s disease: evidence from cellular, animal, and human studies. Matthew J. McGuire, et al. Cell Mol Neurobiol. ;36(2):203-217. PMC4846558, F2
Automatic matches of the figure's words to Homo sapiens gene names (unchecked): MYOZ3, APOF, RP1, APP

Caption: Amyloid-precursor protein (APP) can be proteolytically processed to form both amyloid and non-amyloidogenic peptides. The cleavage of APP by α-secretase forms non-amyloidogenic peptides. When APP is proteolytically processed by β-secretase, the amyloidogenic pathway is initiated. The subsequent cleavage by γ-secretase produces Aβ and amyloid precursor protein intracellular domain (AICD) fragments. The various Aβ fragments can then aggregate to form insoluble extracellular plaques. Leptin can affect Aβ metabolism by targeting the (1) production, (2) clearance, (3) degradation, and (4) aggregation of Aβ. (1) Leptin can reduce Aβ production by decreasing β-secretase activity as well as by down-regulating the transcription of presenilin 1, one of the components of the γ-secretase complex. (2) Leptin can promote Aβ clearance by increasing LRP-1 mediated uptake of ApoE bound Aβ. (3) Leptin can help degrade Aβ by increasing insulin degrading enzyme, a key enzyme involved in the degradation of Aβ. (4) Leptin can decrease the formation of insoluble fibrillar Aβ structures by decreasing GM1 gangliosides.
